LGALS7: pathway-derived functional interactions
Reactome functional interaction network. Organism: Homo sapiens.

- LGALS7 is acted on by [expression control] EP300, MEF2A, MEF2C, NFKB1, RAD21.